Tetrahydrofolate interconversion in Shigella flexneri

Class: One-carbon metabolism

Member: Bifunctional protein FolD, gene folD (SF0460), UniProt Q83SC8, EC 1.5.1.5, 3.5.4.9
  (6R)-5,10-methylene-5,6,7,8-tetrahydrofolate + NADP(+) = (6R)-5,10-methenyltetrahydrofolate + NADPH [RHEA:22812]
  (6R)-5,10-methenyltetrahydrofolate + H2O = (6R)-10-formyltetrahydrofolate + H(+) [RHEA:23700]
  Function: Catalyzes the oxidation of 5,10-methylenetetrahydrofolate to 5,10-methenyltetrahydrofolate and then the hydrolysis of 5,10-methenyltetrahydrofolate to 10-formyltetrahydrofolate.
  Evidence for the pathway: by sequence model
Member: Serine hydroxymethyltransferase, gene glyA (SF2598), UniProt P0A827, EC 2.1.2.1
  (6R)-5,10-methylene-5,6,7,8-tetrahydrofolate + glycine + H2O = (6S)-5,6,7,8-tetrahydrofolate + L-serine [RHEA:15481]
  Cofactors: pyridoxal 5'-phosphate
  Location: Cytoplasm
  Function: Catalyzes the reversible interconversion of serine and glycine with tetrahydrofolate (THF) serving as the one-carbon carrier. This reaction serves as the major source of one-carbon groups required for the biosynthesis of purines, thymidylate, methionine, and other important biomolecules. Also exhibits THF-independent aldolase activity toward beta-hydroxyamino acids, producing glycine and aldehydes, via a retro-aldol mechanism.
  Evidence for the pathway: by sequence model
Member: 5,10-methylenetetrahydrofolate reductase, gene metF (SF4019), UniProt P0AEZ2, EC 1.5.1.54
  (6R)-5,10-methylene-5,6,7,8-tetrahydrofolate + NADH + H(+) => (6S)-5-methyl-5,6,7,8-tetrahydrofolate + NAD(+) [RHEA:19821]
  Cofactors: FAD
  Function: Catalyzes the NADH-dependent reduction of 5,10-methylenetetrahydrofolate to 5-methyltetrahydrofolate. Is required to provide the methyl group necessary for methionine synthetase to convert homocysteine to methionine; the methyl group is given by 5-methyltetrahydrofolate.
